Pathway: IMP biosynthesis via de novo pathway
Organism: Campylobacter jejuni subsp. jejuni serotype O:6 (strain 81116 / NCTC 11828)

Class: Purine metabolism

Sub-pathway: 5-amino-1-(5-phospho-D-ribosyl)imidazole from N(2)-formyl-N(1)-(5-phospho-D-ribosyl)glycinamide
Step 1 of 2: Phosphoribosylformylglycinamidine synthase subunit PurL, gene purL (C8J_0897), UniProt A8FM09, EC 6.3.5.3
  N(2)-formyl-N(1)-(5-phospho-beta-D-ribosyl)glycinamide + L-glutamine + ATP + H2O = 2-formamido-N(1)-(5-O-phospho-beta-D-ribosyl)acetamidine + L-glutamate + ADP + phosphate + H(+) [RHEA:17129]
  Location: Cytoplasm
  Evidence for the pathway: by sequence model

Sub-pathway: 5-amino-1-(5-phospho-D-ribosyl)imidazole-4-carboxamide from 5-amino-1-(5-phospho-D-ribosyl)imidazole-4-carboxylate
Step 1 of 2: Phosphoribosylaminoimidazole-succinocarboxamide synthase, gene purC (C8J_0476), UniProt A8FKT8, EC 6.3.2.6
  5-amino-1-(5-phospho-D-ribosyl)imidazole-4-carboxylate + L-aspartate + ATP = (2S)-2-[5-amino-1-(5-phospho-beta-D-ribosyl)imidazole-4-carboxamido]succinate + ADP + phosphate + 2 H(+) [RHEA:22628]
  Evidence for the pathway: by sequence model

Sub-pathway: 5-formamido-1-(5-phospho-D-ribosyl)imidazole-4-carboxamide from 5-amino-1-(5-phospho-D-ribosyl)imidazole-4-carboxamide (10-formyl THF route)
Step 1 of 1: Bifunctional purine biosynthesis protein PurH, gene purH (C8J_0895), UniProt A8FM07, EC 2.1.2.3, 3.5.4.10
  (6R)-10-formyltetrahydrofolate + 5-amino-1-(5-phospho-beta-D-ribosyl)imidazole-4-carboxamide = 5-formamido-1-(5-phospho-D-ribosyl)imidazole-4-carboxamide + (6S)-5,6,7,8-tetrahydrofolate [RHEA:22192]
  IMP + H2O = 5-formamido-1-(5-phospho-D-ribosyl)imidazole-4-carboxamide [RHEA:18445]
  Evidence for the pathway: by sequence model

Sub-pathway: IMP from 5-formamido-1-(5-phospho-D-ribosyl)imidazole-4-carboxamide
Step 1 of 1: Bifunctional purine biosynthesis protein PurH, gene purH (C8J_0895), UniProt A8FM07, EC 2.1.2.3, 3.5.4.10
  (6R)-10-formyltetrahydrofolate + 5-amino-1-(5-phospho-beta-D-ribosyl)imidazole-4-carboxamide = 5-formamido-1-(5-phospho-D-ribosyl)imidazole-4-carboxamide + (6S)-5,6,7,8-tetrahydrofolate [RHEA:22192]
  IMP + H2O = 5-formamido-1-(5-phospho-D-ribosyl)imidazole-4-carboxamide [RHEA:18445]
  Evidence for the pathway: by sequence model
